CORO1B (Homo sapiens): relations recorded in Comparative Toxicogenomics Database
This database curates links between chemicals and genes. Its gene-to-gene pairs are inferred by rule, often only because both genes are linked to the same chemical, so the cited papers may not show a direct effect.

CORO1B has its expression controlled by PPARA [PMID 19710929].
CORO1B is affected by 2,3,7,8-tetrachlorodibenzodioxine [PMID 19770486, 20106945, 33387578]; 3,3',5,5'-tetrabromobisphenol A [PMID 31675489]; 4,4'-sulfonyldiphenol [PMID 31945527]; Arsenic [PMID 25304211]; N(alpha)-methyl-L-tryptophan [PMID 31054353]; Resveratrol [PMID 19167446]; all-trans-retinoic acid [PMID 33167477]; benzatropine [PMID 34122009]; benzo[a]pyrene [PMID 27901495]; bisphenol A [PMID 25181051, 36232920, 37567409]; bisphenol F [PMID 34186270]; cisplatin [PMID 27392435]; clozapine [PMID 34122009]; coumestrol [PMID 19167446]; cyclosporin A [PMID 25562108]; ivermectin [PMID 32959892]; paracetamol [PMID 22230336]; phorbol 13-acetate 12-myristate [PMID 16027158]; pirinixic acid [PMID 19710929]; ribonucleotide; silicon dioxide [PMID 25895662]; sodium arsenite [PMID 28336213, 34032870]; sunitinib [PMID 31533062]; temozolomide [PMID 31758290]; valproic acid [PMID 29154799].